MNXR112710: 5,5'-dehydrodivanillate,NADPH:oxygen oxidoreductase (demethylating)

Reaction: 5,5'-dehydrodivanillate + H(+) + O2 + NADPH = formaldehyde + NADP(+) + 2,2',3-trihydroxy-3'-methoxy-5,5'-dicarboxybiphenyl + H2O
Mass and charge balanced.

The same reaction in each source database:
- KEGG R09275 (5,5'-dehydrodivanillate,NADPH:oxygen oxidoreductase (demethylating)): 5,5'-Dehydrodivanillate + Oxygen + NADPH + H+ <=> 2,2',3-Trihydroxy-3'-methoxy-5,5'-dicarboxybiphenyl + NADP+ + H2O + Formaldehyde
- ModelSEED rxn16135 (5,5'-dehydrodivanillate,NADPH:oxygen oxidoreductase (demethylating); R09275): NADPH + O2 + H+ + 5,5'-Dehydrodivanillate = H2O + NADP + Formaldehyde + 2,2',3-Trihydroxy-3'-methoxy-5,5'-dicarboxybiphenyl
